15-cis-phytoene desaturase
Rhea reaction RHEA:30175

Enzyme classification: EC 1.3.5.5, 15-cis-phytoene desaturase
Equation: 2 plastoquinone-9 + 15-cis-phytoene = 2 plastoquinol-9 + 9,9',15-tri-cis-zeta-carotene
Left side:
- 2 x plastoquinone-9: CHEBI:28377; formula C53H80O2, charge 0; SMILES CC(C)=CCC/C(C)=C/CC/C(C)=C/CC/C(C)=C/CC/C(C)=C/CC/C(C)=C/CC/C(C)=C/CC/C(C)=C/CC/C(C)=C/CC1=CC(=O)C(C)=C(C)C1=O
- 15-cis-phytoene: CHEBI:27787; formula C40H64, charge 0; SMILES CC(C)=CCC/C(C)=C/CC/C(C)=C/CC/C(C)=C/C=C\C=C(/C)CC/C=C(\C)CC/C=C(\C)CCC=C(C)C
Right side:
- 2 x plastoquinol-9: CHEBI:28026; formula C53H82O2, charge 0; SMILES CC(C)=CCC/C(C)=C/CC/C(C)=C/CC/C(C)=C/CC/C(C)=C/CC/C(C)=C/CC/C(C)=C/CC/C(C)=C/CC/C(C)=C/Cc1cc(O)c(C)c(C)c1O
- 9,9',15-tri-cis-zeta-carotene [9,9',15-tri-cis-ζ-carotene]: CHEBI:48717; formula C40H60, charge 0; SMILES CC(C)=CCC/C(C)=C/CC/C(C)=C\C=C\C(C)=C\C=C/C=C(C)/C=C/C=C(/C)CC/C=C(\C)CCC=C(C)C
Reaction SMILES (left to right): CC(C)=CCC/C(C)=C/CC/C(C)=C/CC/C(C)=C/CC/C(C)=C/CC/C(C)=C/CC/C(C)=C/CC/C(C)=C/CC/C(C)=C/CC1=CC(=O)C(C)=C(C)C1=O.CC(C)=CCC/C(C)=C/CC/C(C)=C/CC/C(C)=C/CC/C(C)=C/CC/C(C)=C/CC/C(C)=C/CC/C(C)=C/CC/C(C)=C/CC1=CC(=O)C(C)=C(C)C1=O.CC(C)=CCC/C(C)=C/CC/C(C)=C/CC/C(C)=C/C=C\C=C(/C)CC/C=C(\C)CC/C=C(\C)CCC=C(C)C>>CC(C)=CCC/C(C)=C/CC/C(C)=C/CC/C(C)=C/CC/C(C)=C/CC/C(C)=C/CC/C(C)=C/CC/C(C)=C/CC/C(C)=C/CC1=CC(O)=C(C)C(C)=C1O.CC(C)=CCC/C(C)=C/CC/C(C)=C/CC/C(C)=C/CC/C(C)=C/CC/C(C)=C/CC/C(C)=C/CC/C(C)=C/CC/C(C)=C/CC1=CC(O)=C(C)C(C)=C1O.CC(C)=CCC/C(C)=C/CC/C(C)=C\C=C\C(C)=C\C=C/C=C(C)/C=C/C=C(/C)CC/C=C(\C)CCC=C(C)C
Status: approved, chemically balanced.
Comment: Multi-step reaction: RHEA:30191 and RHEA:30195

Literature: PMID:15503129
